# NorR regulon

Organism: Teredinibacter turnerae T7901
Source: RegPrecise 3
Regulator type: Transcription factor
Regulation mode: activator (repressor)
Size: 2 genes in 2 operons
Method: comparative genomics reconstruction; positions are relative to the first gene's start codon

Regulated operons:
Operon hmp
  Site: CTGTGTCATAAAGACATCA at -207 (score 5)
  hmp (TERTU_0471): Flavohemoprotein, nitric oxide dioxygenase
Operon norR
  Site: TGATGTCTTTATGACACAG at -65 (score 5)
  norR (TERTU_0470): anaerobic nitric oxide reductase transcription regulator, Fis family

Biological process: Nitrosative stress response
Effector: Nitric oxide
Regulator family: Fis
Regulator locus tag: TERTU_0470
Regulog: NorR - Oceanospirillales/Alteromonadales
